Complex: GPRASP1-HTR7 complex
Species: Homo sapiens
Database: CORUM
Description: GPCR-associated sorting proteins (GASPs) play an important role in the post-endocytic sorting of GPCRs. They mediate the degradation or recycling pathway, and regulate cell signaling transduction and other biological processes (PMID: 32952108).
Functions: G protein-coupled receptor signaling pathway; serotonin receptor signaling pathway
Cell line: SHSY-5Y cells
Purification: gst pull down
Reference: PMID 15086532

Subunits (2):
- HTR7 (5-hydroxytryptamine receptor 7): 5-hydroxytryptamine receptor 7
- GPRASP1 (G protein-coupled receptor associated sorting protein 1): G-protein coupled receptor-associated sorting protein 1
